calyculin A
Homo sapiens, Comparative Toxicogenomics Database, MeSH C059041

Calyculin A results in increased phosphorylation of protein:
- CREBBP (PMID 22142222)
- CTNNB1 (PMID 12813129)
- LCP1 (PMID 14769871)

Calyculin A results in increased expression of mRNA:
- FOS (PMID 7963561)

Calyculin A results in decreased expression of mRNA:
- LIF (PMID 22142222)

Interactions in context:
- calyculin A inhibits the reaction [Curcumin results in decreased phosphorylation of AKT1 protein] (PMID 18790744)
- [calyculin A co-treated with Okadaic Acid] inhibits the reaction [2-methyl-1-((4-methyl-5-isoquinolinyl)sulfonyl)homopiperazine inhibits the reaction [[8-((4-chlorophenyl)thio)cyclic-3',5'-GMP co-treated with PRKG1 protein] results in increased activity of ARHGEF17 protein]] (PMID 23195829)
- calyculin A inhibits the reaction [N-caproylsphingosine results in increased expression of BAX protein] (PMID 25195822)
- calyculin A inhibits the reaction [[Ibuprofen co-treated with epigallocatechin gallate] results in decreased expression of BCL2L1 mRNA alternative form] (PMID 18348186)
- calyculin A inhibits the reaction [[Ibuprofen co-treated with epigallocatechin gallate] results in increased expression of BCL2L1 mRNA alternative form] (PMID 18348186)
- calyculin A promotes the reaction [phorbolol myristate acetate results in increased phosphorylation of CASR protein] (PMID 17376781)
- calyculin A inhibits the reaction [Curcumin results in decreased expression of CCND1 protein] (PMID 18790744)
- calyculin A inhibits the reaction [N-caproylsphingosine results in increased expression of CDKN1A protein] (PMID 25195822)
- calyculin A promotes the reaction [Tetrachlorodibenzodioxin results in increased expression of CYP1B1 mRNA] (PMID 10696073)
- calyculin A inhibits the reaction [Curcumin results in decreased phosphorylation of EIF4EBP1 protein] (PMID 18790744)
- KT 5926 inhibits the reaction [calyculin A results in increased phosphorylation of LCP1 protein] (PMID 14769871)
- [calyculin A co-treated with LIF protein] results in increased phosphorylation of STAT3 protein (PMID 22142222)
- calyculin A inhibits the reaction [[Ibuprofen co-treated with epigallocatechin gallate] results in decreased expression of MCL1 mRNA alternative form] (PMID 18348186)
- calyculin A inhibits the reaction [[Ibuprofen co-treated with epigallocatechin gallate] results in increased expression of MCL1 mRNA alternative form] (PMID 18348186)
- calyculin A inhibits the reaction [Glucose affects the localization of PDX1 protein] (PMID 11574405)
- calyculin A inhibits the reaction [cordycepin results in decreased phosphorylation of PTK2 protein] (PMID 28068557)
- calyculin A inhibits the reaction [Hydrogen Peroxide results in decreased phosphorylation of RB1 protein] (PMID 12621062)
- calyculin A inhibits the reaction [Hydrogen Peroxide results in decreased phosphorylation of RBL1 protein] (PMID 12621062)
- calyculin A inhibits the reaction [Hydrogen Peroxide results in decreased phosphorylation of RBL2 protein] (PMID 12621062)
- calyculin A inhibits the reaction [Cytarabine results in decreased activity of RELA protein] (PMID 12853972)
- calyculin A inhibits the reaction [Curcumin results in decreased phosphorylation of RPS6 protein] (PMID 18790744)
- calyculin A inhibits the reaction [N-caproylsphingosine affects the splicing of and results in increased expression of TP53 mRNA] (PMID 25195822)
- calyculin A inhibits the reaction [N-caproylsphingosine results in increased expression of TP53 protein modified form] (PMID 25195822)

Effects on cell and tissue processes:
- calyculin A inhibits the reaction [Cytarabine results in increased apoptotic process], in Jurkat Cells (PMID 12853972)
- calyculin A inhibits the reaction [cordycepin results in increased negative regulation of cell migration], in Brain, Tumor Cells, Cultured (PMID 28068557)
- calyculin A results in increased negative regulation of phosphoprotein phosphatase activity, in Ovary, Cell Line, Tumor (PMID 25195822)
- calyculin A results in increased negative regulation of phosphoprotein phosphatase activity, in Lymphoid Progenitor Cells (PMID 24942733)
- calyculin A inhibits the reaction [Ceramides promotes the reaction [Doxorubicin results in increased positive regulation of apoptotic process]], in Ovary, Cell Line, Tumor (PMID 25195822)
- calyculin A inhibits the reaction [arsenite results in increased positive regulation of peptidyl-serine dephosphorylation], in Lymphoid Progenitor Cells (PMID 24942733)
- calyculin A inhibits the reaction [[arsenite results in increased positive regulation of peptidyl-serine dephosphorylation] which results in decreased phosphorylation of LRRK2 protein], in Lymphoid Progenitor Cells (PMID 24942733)
- calyculin A inhibits the reaction [Hydrogen Peroxide results in increased positive regulation of peptidyl-serine dephosphorylation], in Lymphoid Progenitor Cells (PMID 24942733)
- calyculin A inhibits the reaction [[Hydrogen Peroxide results in increased positive regulation of peptidyl-serine dephosphorylation] which results in decreased phosphorylation of LRRK2 protein], in Lymphoid Progenitor Cells (PMID 24942733)
- calyculin A inhibits the reaction [LRRK2-IN1 results in increased positive regulation of peptidyl-serine dephosphorylation], in Lymphoid Progenitor Cells (PMID 24942733)
- calyculin A inhibits the reaction [[LRRK2-IN1 results in increased positive regulation of peptidyl-serine dephosphorylation] which results in decreased phosphorylation of LRRK2 protein], in Lymphoid Progenitor Cells (PMID 24942733)
- calyculin A inhibits the reaction [N-caproylsphingosine results in increased positive regulation of phosphoprotein phosphatase activity], in Ovary, Cell Line, Tumor (PMID 25195822)
